Ligand: bosutinib
Type: synthetic organic, approved drug

Targets:
1. ABL proto-oncogene 1, non-receptor tyrosine kinase [ABL1] (inhibitor, inhibition; pIC50 9.0; human; PMID 12543790)
2. calcium/calmodulin dependent protein kinase ID [CAMK1D] (inhibitor, inhibition; pIC50 7.0; human; PMID 19039322)
3. calcium/calmodulin-dependent protein kinase II gamma subunit [CAMK2G] (inhibitor, inhibition; pIC50 6.7; human; PMID 19039322)
4. FYN proto-oncogene, Src family tyrosine kinase [FYN] (inhibitor, inhibition; pIC50 8.7; human; PMID 19039322)
5. fyn related Src family tyrosine kinase [FRK] (inhibitor, inhibition; pIC50 8.7; human; PMID 19039322)
6. LYN proto-oncogene, Src family tyrosine kinase [LYN] (inhibitor, inhibition; pIC50 8.1; human; PMID 19039322)
7. mitogen-activated protein kinase kinase kinase kinase 5 [MAP4K5] (inhibitor, inhibition; pIC50 9.5; human; PMID 19039322)
8. salt inducible kinase 1 [SIK1] (inhibitor, inhibition; pIC50 8.5; human; PMID 25351958)
9. salt inducible kinase 2 [SIK2] (inhibitor, inhibition; pIC50 8.5; human; PMID 25351958)
10. serine/threonine kinase 10 [STK10] (inhibitor; pIC50 7.3; human; PMID 19039322)
11. serine/threonine kinase 24 [STK24] (inhibitor, inhibition; pIC50 8.4; human; PMID 19039322)
12. serine/threonine kinase 4 [STK4] (inhibitor, inhibition; pIC50 6.7; human; PMID 19039322)
13. SIK family kinase 3 [SIK3] (inhibitor, inhibition; pIC50 7.7; human; PMID 25351958)
14. SRC proto-oncogene, non-receptor tyrosine kinase [SRC] (inhibitor, inhibition; pIC50 9.0; human; PMID 17721511)
15. TXK tyrosine kinase [TXK] (inhibitor, inhibition; pIC50 9.5; human; PMID 19039322)
16. tyrosine kinase non receptor 2 [TNK2] (inhibitor, inhibition; pIC50 8.6; human; PMID 19039322)